2-acyl-sn-glycero-3-phospho-1D-myo-inositol

SwissLipids class SLM:000000552.
Abbreviation: LPI
Synonyms: Lysophosphatidylinositol
Parent class: 2-acylglycero-3-phosphoinositol
Formula: C10H17O12PR
SMILES: OC[C@H](COP([O-])(=O)O[C@H]1[C@H](O)[C@@H](O)[C@H](O)[C@@H](O)[C@H]1O)OC([*])=O
ChEBI: CHEBI:64872
Lipid structures in the class: 84
PMIDs: 20668164

1 2-acyl-sn-glycero-3-phospho-1D-myo-inositol + 1 octadecanoyl-CoA => 1 CoA + 1 1-octadecanoyl-2-acyl-sn-glycero-3-phospho-(1D-myo-inositol) (RHEA:43965), catalysed by Lclat1 (Mus musculus), bus-18 (Caenorhabditis elegans)
Proteins acting on it or on its members in Mus musculus (Mouse): Lclat1 (Lysocardiolipin acyltransferase 1)
Proteins acting on it or on its members in Caenorhabditis elegans: bus-18 (Lysophosphatidylinositol acyltransferase 10)